MNXR170182: reaction in the MetaNetX namespace

Reaction: (11S,12R)-epoxy-(5Z,8Z,14Z)-eicosatrienoate (MNXM163015) + H2O (WATER) = (11S,12S)-dihydroxy-(5Z,8Z,14Z)-eicosatrienoate (MNXM745384)
Mass and charge balanced.
Compounds:
- (11S,12R)-epoxy-(5Z,8Z,14Z)-eicosatrienoate (MNXM163015; chebi:131969), C20H31O3, charge -1, SMILES CCCCC/C=C\C[C@H]1O[C@H]1C/C=C\C/C=C\CCCC(=O)[O-]
- H2O (WATER; mnx:WATER), H2O, charge 0, SMILES [H]O[H]
- (11S,12S)-dihydroxy-(5Z,8Z,14Z)-eicosatrienoate (MNXM745384; chebi:138005), C20H33O4, charge -1, SMILES CCCCC/C=C\C[C@H](O)[C@@H](O)C/C=C\C/C=C\CCCC(=O)[O-]

The same reaction in each source database:
- Rhea 53984: (11S,12R)-epoxy-(5Z,8Z,14Z)-eicosatrienoate + H2O = (11S,12S)-dihydroxy-(5Z,8Z,14Z)-eicosatrienoate
